Ionic Liquids
Physella acuta, Comparative Toxicogenomics Database, MeSH D052578

Ionic Liquids analog results in increased activity of protein:
- CAT (PMID 24497176)

Effects on cell and tissue processes:
- Ionic Liquids analog results in increased cell death (PMID 24497176)
- Ionic Liquids analog results in increased glutathione biosynthetic process (PMID 24497176)
- Ionic Liquids analog results in increased glutathione transferase activity (PMID 24497176)
- Ionic Liquids analog results in increased superoxide dismutase activity (PMID 24497176)
